Acetylcysteine (part 9 of 23)
Homo sapiens, Comparative Toxicogenomics Database, MeSH D000111

- Acetylcysteine affects the reaction [Chlorpyrifos affects the expression of NFE2L2 protein] (PMID 33930485)
- Acetylcysteine inhibits the reaction [1,12-benzoperylene results in increased expression of NFE2L2 mRNA] (PMID 39701484)
- Acetylcysteine inhibits the reaction [15-deoxy-delta(12,14)-prostaglandin J2 results in increased activity of NFE2L2 protein] (PMID 21728338)
- Acetylcysteine inhibits the reaction [3-O-caffeoyl-1-methylquinic acid affects the localization of NFE2L2 protein] (PMID 16631525)
- Acetylcysteine inhibits the reaction [4-(methylthio)-3-butenyl isothiocyanate results in increased expression of NFE2L2 protein] (PMID 29155359)
- Acetylcysteine inhibits the reaction [Ammonium Chloride results in increased activity of NFE2L2 protein] (PMID 27867098)
- Acetylcysteine inhibits the reaction [Antimycin A results in increased expression of NFE2L2 mRNA] (PMID 35430258)
- Acetylcysteine inhibits the reaction [Arsenic Trioxide affects the localization of NFE2L2 protein] (PMID 19350554, 25003661)
- Acetylcysteine inhibits the reaction [bisphenol A results in increased expression of NFE2L2 protein] (PMID 37257343)
- Acetylcysteine inhibits the reaction [cadmium acetate results in increased expression of NFE2L2 protein] (PMID 21787718)
- Acetylcysteine inhibits the reaction [Capsaicin results in increased localization of NFE2L2 protein] (PMID 17979524)
- Acetylcysteine inhibits the reaction [cobaltous chloride results in increased expression of NFE2L2 protein] (PMID 29966676)
- Acetylcysteine inhibits the reaction [diallyl trisulfide affects the localization of NFE2L2 protein] (PMID 24489685)
- Acetylcysteine inhibits the reaction [Dichlorodiphenyl Dichloroethylene results in decreased expression of NFE2L2 mRNA] (PMID 25263748)
- Acetylcysteine inhibits the reaction [Dichlorodiphenyl Dichloroethylene results in decreased expression of NFE2L2 protein] (PMID 25263748)
- Acetylcysteine inhibits the reaction [dimethoxyethyl phthalate results in decreased expression of NFE2L2 protein] (PMID 34214916)
- Acetylcysteine inhibits the reaction [Dinitrochlorobenzene results in increased expression of NFE2L2 protein] (PMID 19033392)
- Acetylcysteine inhibits the reaction [Docosahexaenoic Acids affects the localization of NFE2L2 protein] (PMID 28807874)
- Acetylcysteine inhibits the reaction [Docosahexaenoic Acids results in increased expression of and affects the localization of NFE2L2 protein] (PMID 26163453)
- Acetylcysteine inhibits the reaction [flutriafol results in increased localization of NFE2L2 protein] (PMID 34200939)
- Acetylcysteine inhibits the reaction [hydroquinone results in increased activity of NFE2L2 promoter] (PMID 21643505)
- Acetylcysteine inhibits the reaction [hydroquinone results in increased expression of NFE2L2 protein] (PMID 35123993)
- Acetylcysteine inhibits the reaction [Hypochlorous Acid results in increased expression of NFE2L2 mRNA] (PMID 18156441)
- Acetylcysteine inhibits the reaction [Indomethacin results in increased localization of NFE2L2 protein] (PMID 11909699)
- Acetylcysteine inhibits the reaction [Mercuric Chloride promotes the reaction [Lipopolysaccharides results in increased expression of NFE2L2 protein]] (PMID 17959236)
- Acetylcysteine inhibits the reaction [Mercuric Chloride results in increased expression of NFE2L2 protein] (PMID 17959236)
- Acetylcysteine inhibits the reaction [methylmercuric chloride results in increased expression of NFE2L2 protein] (PMID 27917510)
- Acetylcysteine inhibits the reaction [NFE2L2 protein affects the reaction [Silver results in increased abundance of Reactive Oxygen Species]] (PMID 22546375)
- Acetylcysteine inhibits the reaction [NFE2L2 protein affects the susceptibility to Silver] (PMID 22546375)
- Acetylcysteine inhibits the reaction [nickel chloride results in increased expression of NFE2L2 protein] (PMID 16806455)
- Acetylcysteine inhibits the reaction [ochratoxin A results in decreased expression of NFE2L2 protein] (PMID 38812125)
- Acetylcysteine inhibits the reaction [Paraquat results in decreased expression of NFE2L2 protein] (PMID 20851755)
- Acetylcysteine inhibits the reaction [Polychlorinated Biphenyls analog results in increased expression of NFE2L2 protein] (PMID 24361488)
- Acetylcysteine inhibits the reaction [pterostilbene results in increased phosphorylation of NFE2L2 protein] (PMID 25341683)
- Acetylcysteine inhibits the reaction [Silver analog results in increased expression of NFE2L2 mRNA] (PMID 24126012)
- Acetylcysteine inhibits the reaction [sodium arsenite affects the localization of NFE2L2 protein] (PMID 16959797, 26291278)
- Acetylcysteine inhibits the reaction [sodium arsenite promotes the reaction [NFE2L2 protein binds to NQO1 promoter]] (PMID 30309986)
- Acetylcysteine inhibits the reaction [[Sulfasalazine results in increased abundance of Reactive Oxygen Species] which results in increased expression of and results in increased localization of NFE2L2 protein] (PMID 19234301)
- Acetylcysteine inhibits the reaction [sulforaphane affects the localization of NFE2L2 protein] (PMID 22019695, 30965051)
- Acetylcysteine inhibits the reaction [sulforaphane results in increased expression of NFE2L2 protein] (PMID 22019695)
- Acetylcysteine inhibits the reaction [sulforaphane results in increased phosphorylation of and results in increased activity of NFE2L2 protein] (PMID 29792947)
- Acetylcysteine inhibits the reaction [thymoquinone affects the localization of and results in increased activity of NFE2L2 protein] (PMID 24355171)
- Acetylcysteine inhibits the reaction [Tobacco Smoke Pollution analog results in increased expression of NFE2L2 protein] (PMID 25568320)
- Acetylcysteine inhibits the reaction [2'-(4-chlorophenyl)-3-(4-chlorophenylidene)-5,10-dimethyl-12-methylene-decahydro-1,2-(1',3'-dioxocyclopenta(c))azuleno(4,5-b)furan-4,11-dione results in decreased expression of NFKB1 protein] (PMID 21741372)
- Acetylcysteine inhibits the reaction [Arsenic Trioxide results in decreased activity of NFKB1 protein] (PMID 18922898)
- Acetylcysteine inhibits the reaction [NCX 4040 results in decreased activity of NFKB1 protein] (PMID 18922898)
- Acetylcysteine inhibits the reaction [Norepinephrine affects the localization of NFKB1 protein] (PMID 23114885)
- Acetylcysteine inhibits the reaction [phosphoaspirin results in decreased activity of NFKB1 protein] (PMID 18922898)
- Acetylcysteine inhibits the reaction [Sulindac analog results in decreased activity of NFKB1 protein] (PMID 18922898)
- Acetylcysteine inhibits the reaction [tert-Butylhydroperoxide results in increased expression of NFKB1 protein] (PMID 24394546)
- Acetylcysteine inhibits the reaction [titanium dioxide results in increased expression of NFKB1 protein] (PMID 31068539)
- Acetylcysteine inhibits the reaction [Zinc deficiency affects the localization of NFKB1 protein] (PMID 21600978)
- Acetylcysteine inhibits the reaction [1,2,5,8-tetrahydroxy anthraquinone results in decreased phosphorylation of NFKBIA protein] (PMID 33030807)
- Acetylcysteine inhibits the reaction [1,2,5,8-tetrahydroxy anthraquinone results in increased expression of NFKBIA protein] (PMID 33030807)
- Acetylcysteine inhibits the reaction [2'-(4-chlorophenyl)-3-(4-chlorophenylidene)-5,10-dimethyl-12-methylene-decahydro-1,2-(1',3'-dioxocyclopenta(c))azuleno(4,5-b)furan-4,11-dione results in increased expression of NFKBIA protein] (PMID 21741372)
- Acetylcysteine inhibits the reaction [Cadmium Chloride results in increased phosphorylation of NFKBIA protein] (PMID 35122928)
- Acetylcysteine inhibits the reaction [cryptotanshinone results in increased degradation of and results in increased phosphorylation of NFKBIA protein] (PMID 28600121)
- Acetylcysteine inhibits the reaction [piperlongumine analog inhibits the reaction [TNF protein results in increased degradation of NFKBIA protein]] (PMID 31518571)
- NFKBIA protein affects the reaction [Acetylcysteine results in decreased susceptibility to hydroxyethyl methacrylate] (PMID 19176594)
- Acetylcysteine inhibits the reaction [oenothein B results in decreased phosphorylation of NFKBIB protein] (PMID 30452899)
- Acetylcysteine inhibits the reaction [Tosylphenylalanyl Chloromethyl Ketone results in decreased phosphorylation of NFKBIB protein] (PMID 10381628)
- Acetylcysteine inhibits the reaction [Hydrogen Peroxide results in decreased expression of NLGN3 mRNA] (PMID 27624276)
- Acetylcysteine inhibits the reaction [Hydrogen Peroxide results in increased methylation of NLGN3 promoter] (PMID 27624276)
- Acetylcysteine inhibits the reaction [Particulate Matter results in decreased expression of NLGN3 mRNA] (PMID 27624276)
- Acetylcysteine inhibits the reaction [Particulate Matter results in decreased expression of NLGN3 protein] (PMID 27624276)
- Acetylcysteine inhibits the reaction [Particulate Matter results in increased methylation of NLGN3 promoter] (PMID 27624276)
- Acetylcysteine affects the reaction [diallyl trisulfide results in increased expression of NLRP3 protein] (PMID 38821455)
- Acetylcysteine inhibits the reaction [2,3,5-trichloro-6-phenyl-(1,4)benzoquinone results in increased expression of NLRP3 protein] (PMID 30977640)
- Acetylcysteine inhibits the reaction [[Acrolein co-treated with Lipopolysaccharides] results in increased expression of NLRP3 protein] (PMID 30205151)
- Acetylcysteine inhibits the reaction [Acrolein results in increased expression of NLRP3 protein] (PMID 34238121, 36055550)
- Acetylcysteine inhibits the reaction [[Cadmium Chloride results in increased abundance of Cadmium] which results in increased expression of NLRP3 mRNA] (PMID 37300869)
- Acetylcysteine inhibits the reaction [[Cadmium Chloride results in increased abundance of Cadmium] which results in increased expression of NLRP3 protein] (PMID 34510229, 37300869)
- Acetylcysteine inhibits the reaction [Chlorpyrifos results in increased expression of NLRP3 protein] (PMID 26435000)
- Acetylcysteine inhibits the reaction [hydroquinone results in increased expression of NLRP3 protein] (PMID 36646296)
- Acetylcysteine inhibits the reaction [Imatinib Mesylate results in increased expression of NLRP3 protein] (PMID 35190838)
- Acetylcysteine inhibits the reaction [[Lipopolysaccharides co-treated with Adenosine Triphosphate] results in increased expression of NLRP3 protein] (PMID 34217685)
- Acetylcysteine inhibits the reaction [Lipopolysaccharides promotes the reaction [Acrolein results in increased expression of NLRP3 protein]] (PMID 36055550)
- Acetylcysteine inhibits the reaction [Lipopolysaccharides results in increased expression of NLRP3 protein] (PMID 34791735)
- Acetylcysteine inhibits the reaction [[Peanut Oil results in increased abundance of Particulate Matter] which results in increased expression of NLRP3 mRNA] (PMID 30878009)
- Acetylcysteine inhibits the reaction [[Peanut Oil results in increased abundance of Particulate Matter] which results in increased expression of NLRP3 protein] (PMID 30878009)
- Acetylcysteine inhibits the reaction [piperlongumine results in increased expression of NLRP3 protein] (PMID 38242274)
- Acetylcysteine inhibits the reaction [saikosaponin D results in increased expression of NLRP3 protein] (PMID 37393521)
- Acetylcysteine inhibits the reaction [tetrachlorobenzoquinone results in increased expression of and results in decreased ubiquitination of NLRP3 protein] (PMID 26901245)
- Quercetin promotes the reaction [Acetylcysteine inhibits the reaction [Lipopolysaccharides results in increased expression of NLRP3 protein]] (PMID 34791735)
- Acetylcysteine inhibits the reaction [2'-(4-chlorophenyl)-3-(4-chlorophenylidene)-5,10-dimethyl-12-methylene-decahydro-1,2-(1',3'-dioxocyclopenta(c))azuleno(4,5-b)furan-4,11-dione results in increased expression of NOS2 protein] (PMID 21741372)
- Acetylcysteine inhibits the reaction [Asbestos, Crocidolite results in increased expression of NOS2 mRNA] (PMID 9826428)
- Acetylcysteine inhibits the reaction [[ferric ammonium citrate co-treated with Buthionine Sulfoximine] results in increased expression of NOS2 mRNA] (PMID 9826428)
- Acetylcysteine inhibits the reaction [nickel chloride results in decreased expression of NOS2 mRNA] (PMID 18830972)
- Acetylcysteine inhibits the reaction [Aldrin results in increased expression of NOS3 mRNA] (PMID 28273962)
- Acetylcysteine inhibits the reaction [alpha-hexachlorocyclohexane results in increased expression of NOS3 mRNA] (PMID 28273962)
- Acetylcysteine inhibits the reaction [Dichlorodiphenyl Dichloroethylene results in increased expression of NOS3 mRNA] (PMID 28273962)
- Acetylcysteine inhibits the reaction [Endosulfan results in increased expression of NOS3 mRNA] (PMID 28273962)
- Acetylcysteine inhibits the reaction [Glycochenodeoxycholic Acid results in decreased expression of NOS3 mRNA] (PMID 19837105)
- Acetylcysteine inhibits the reaction [Glycochenodeoxycholic Acid results in decreased expression of NOS3 protein] (PMID 19837105)
- Acetylcysteine inhibits the reaction [Oxygen deficiency results in decreased expression of NOS3 protein] (PMID 26906511)
- Acetylcysteine inhibits the reaction [TNF results in decreased expression of NOS3 protein] (PMID 17026986)
- Acetylcysteine inhibits the reaction [cypermethrin results in decreased expression of NOTCH2 protein] (PMID 38582279)
- Acetylcysteine inhibits the reaction [Particulate Matter results in increased expression of NOX4 mRNA] (PMID 24224404)
- Acetylcysteine inhibits the reaction [Particulate Matter results in increased expression of NOX4 protein] (PMID 24224404)
- Acetylcysteine inhibits the reaction [TGFB1 protein results in increased expression of NOX4 mRNA] (PMID 21131394)
- Acetylcysteine inhibits the reaction [Vehicle Emissions results in increased expression of NOX4 mRNA] (PMID 24224404)
- Acetylcysteine inhibits the reaction [Vehicle Emissions results in increased expression of NOX4 protein] (PMID 24224404)
- Acetylcysteine inhibits the reaction [NPM1 protein mutant form results in increased susceptibility to Arsenic Trioxide] (PMID 23877794)
- Acetylcysteine inhibits the reaction [NPM1 protein mutant form results in increased susceptibility to Bortezomib] (PMID 23877794)
- Acetylcysteine inhibits the reaction [1,12-benzoperylene results in increased expression of NQO1 mRNA] (PMID 39701484)
- Acetylcysteine inhibits the reaction [2-tert-butylhydroquinone results in increased expression of NQO1 mRNA] (PMID 24646717)
- Acetylcysteine inhibits the reaction [Antimycin A results in increased expression of NQO1 mRNA] (PMID 35430258)
- Acetylcysteine inhibits the reaction [Arsenic Trioxide results in increased expression of NQO1 protein] (PMID 25003661)
- Acetylcysteine inhibits the reaction [Aspirin analog results in increased activity of NQO1 protein] (PMID 23035985)
- Acetylcysteine inhibits the reaction [Cadmium Chloride results in increased expression of NQO1 mRNA] (PMID 25980575)
- Acetylcysteine inhibits the reaction [diallyl trisulfide results in increased expression of NQO1 protein] (PMID 24489685)
- Acetylcysteine inhibits the reaction [Dinitrochlorobenzene results in increased expression of NQO1 mRNA] (PMID 19033392)
- Acetylcysteine inhibits the reaction [flutriafol results in increased expression of NQO1 mRNA] (PMID 34200939)
- Acetylcysteine inhibits the reaction [Mercury results in increased expression of NQO1 mRNA] (PMID 26600472)
- Acetylcysteine inhibits the reaction [NQO1 protein results in increased susceptibility to 9,10-phenanthrenequinone] (PMID 29108775)
- Acetylcysteine inhibits the reaction [Particulate Matter analog results in increased expression of NQO1 mRNA] (PMID 16920990)
- Acetylcysteine inhibits the reaction [Particulate Matter analog results in increased expression of NQO1 protein] (PMID 16920990)
- Acetylcysteine inhibits the reaction [Particulate Matter results in increased expression of NQO1 mRNA] (PMID 12730081)
- Acetylcysteine inhibits the reaction [pterostilbene results in increased expression of NQO1 mRNA] (PMID 25341683)
- Acetylcysteine inhibits the reaction [sulforaphane results in increased expression of NQO1 mRNA] (PMID 24646717)
- Acetylcysteine inhibits the reaction [tetrabromobisphenol A results in increased expression of NQO1 mRNA] (PMID 30951941)
- Acetylcysteine inhibits the reaction [Tetrachlorodibenzodioxin results in increased expression of NQO1 mRNA] (PMID 15044633)
- Acetylcysteine inhibits the reaction [Tetrachlorodibenzodioxin results in increased expression of NQO1 protein] (PMID 15044633)
- Acetylcysteine inhibits the reaction [Vehicle Emissions analog results in increased expression of NQO1 mRNA] (PMID 16920990)
- Acetylcysteine inhibits the reaction [Vehicle Emissions analog results in increased expression of NQO1 protein] (PMID 16920990)
- Acetylcysteine inhibits the reaction [[Vehicle Emissions results in increased abundance of Particulate Matter] which results in increased expression of NQO1 mRNA] (PMID 32525552)
- Acetylcysteine inhibits the reaction [[Vehicle Emissions results in increased abundance of Particulate Matter] which results in increased expression of NQO1 protein] (PMID 32525552)
- Acetylcysteine inhibits the reaction [Vehicle Emissions results in increased expression of NQO1 mRNA] (PMID 12730081)
- Acetylcysteine promotes the reaction [ochratoxin A results in increased expression of NQO1 protein] (PMID 38812125)
- NQO1 protein promotes the reaction [Acetylcysteine results in decreased susceptibility to 9,10-phenanthrenequinone] (PMID 22925602)
- Acetylcysteine inhibits the reaction [flutriafol results in increased expression of NQO2 mRNA] (PMID 34200939)
- Acetylcysteine inhibits the reaction [Benzo(a)pyrene results in decreased expression of NR2E3 protein] (PMID 26149760)
- Acetylcysteine inhibits the reaction [anacetrapib results in increased expression of NR3C1 mRNA] (PMID 25617244)
- Acetylcysteine inhibits the reaction [dalcetrapib results in increased expression of NR3C1 mRNA] (PMID 25617244)
- Acetylcysteine inhibits the reaction [torcetrapib results in increased expression of NR3C1 mRNA] (PMID 25617244)
- Acetylcysteine inhibits the reaction [anacetrapib results in increased expression of NR3C2 mRNA] (PMID 25617244)
- Acetylcysteine inhibits the reaction [dalcetrapib results in increased expression of NR3C2 mRNA] (PMID 25617244)
- Acetylcysteine inhibits the reaction [torcetrapib results in increased expression of NR3C2 mRNA] (PMID 25617244)
- Acetylcysteine inhibits the reaction [Hydrogen Peroxide results in decreased expression of NRXN1 mRNA] (PMID 27624276)
- Acetylcysteine inhibits the reaction [Hydrogen Peroxide results in increased methylation of NRXN1 promoter] (PMID 27624276)
- Acetylcysteine inhibits the reaction [Particulate Matter results in decreased expression of NRXN1 mRNA] (PMID 27624276)
- Acetylcysteine inhibits the reaction [Particulate Matter results in decreased expression of NRXN1 protein] (PMID 27624276)
- Acetylcysteine inhibits the reaction [Particulate Matter results in increased methylation of NRXN1 promoter] (PMID 27624276)
- Acetylcysteine inhibits the reaction [Cadmium Chloride results in decreased expression of NTF3 protein] (PMID 26138014)
- Acetylcysteine inhibits the reaction [[Cadmium Chloride results in increased abundance of Cadmium] which results in increased expression of NUPR1 mRNA] (PMID 31319114)
- Acetylcysteine inhibits the reaction [Arsenic Trioxide results in decreased expression of OCLN mRNA] (PMID 32683294)
- Acetylcysteine inhibits the reaction [Arsenic Trioxide results in decreased expression of OCLN protein] (PMID 32683294)
- Acetylcysteine inhibits the reaction [Glucose results in decreased expression of OCLN protein] (PMID 39579577)
- Acetylcysteine inhibits the reaction [Particulate Matter results in decreased expression of OCLN protein] (PMID 29235125, 32687961)
- [ginsenoside Rg3 co-treated with Acetylcysteine] inhibits the reaction [Glucose results in decreased expression of OCLN protein] (PMID 39579577)
- Acetylcysteine inhibits the reaction [Polystyrenes analog results in decreased expression of OPA1 protein] (PMID 37084995)
- Acetylcysteine inhibits the reaction [Benomyl results in increased expression of ORMDL3 protein] (PMID 27784618)
- Acetylcysteine inhibits the reaction [elesclomol results in increased expression of OSER1 mRNA] (PMID 18723479)
- Acetylcysteine inhibits the reaction [Docosahexaenoic Acids results in increased expression of OSGIN1 protein] (PMID 28807874)
- Acetylcysteine inhibits the reaction [3-(2-hydroxy-4-(1,1-dimethylheptyl)phenyl)-4-(3-hydroxypropyl)cyclohexanol results in increased oxidation of PARK7 protein] (PMID 32540572)
- Acetylcysteine inhibits the reaction [[Paraquat co-treated with Maneb] results in increased oxidation of PARK7 protein] (PMID 34897981)
- Acetylcysteine inhibits the reaction [Paraquat promotes the reaction [Quinones binds to PARK7 protein]] (PMID 20851755)
- Acetylcysteine inhibits the reaction [Rotenone results in increased expression of PARK7 protein] (PMID 18377993)
- [Acetylcysteine affects the abundance of Reactive Oxygen Species] inhibits the reaction [sodium arsenite results in increased cleavage of PARP1 protein] (PMID 24100277)
- Acetylcysteine inhibits the reaction [1,4-naphthoquinone analog results in increased cleavage of PARP1 protein] (PMID 30871965)
- Acetylcysteine inhibits the reaction [2',4'-dihydroxy-6'-methoxy-3',5'-dimethylchalcone results in increased cleavage of PARP1 protein] (PMID 38521250)
- Acetylcysteine inhibits the reaction [2'-benzoyloxycinnamaldehyde results in increased cleavage of PARP1 protein] (PMID 14660655)
- Acetylcysteine inhibits the reaction [2-hydroxy-3',5,5'-trimethoxychalcone results in increased cleavage of PARP1 protein] (PMID 30408460)
- Acetylcysteine inhibits the reaction [3-oxo-29-noroleana-1,9(11),12-trien-2,20-dicarbonitrile results in increased cleavage of PARP1 protein] (PMID 24036456)
- Acetylcysteine inhibits the reaction [4-chromone analog results in increased expression of PARP1 protein modified form] (PMID 30256521)
- Acetylcysteine inhibits the reaction [5-methylselenylmethyl-2'-deoxyuridine results in increased cleavage of PARP1 protein] (PMID 22002103)
- Acetylcysteine inhibits the reaction [5-phenylselenylmethyl-2'-deoxyuridine results in increased cleavage of PARP1 protein] (PMID 22002103)
- Acetylcysteine inhibits the reaction [ABBV-744 results in increased cleavage of PARP1 protein] (PMID 37769529)
- Acetylcysteine inhibits the reaction [Acetaminophen results in increased expression of PARP1 mRNA] (PMID 33971260)
- Acetylcysteine inhibits the reaction [Acrylamide results in increased cleavage of PARP1 protein] (PMID 27634458)
- Acetylcysteine inhibits the reaction [Acrylonitrile results in increased cleavage of PARP1 protein] (PMID 20981856)
- Acetylcysteine inhibits the reaction [Antimycin A results in increased cleavage of PARP1 protein] (PMID 32662599)
- Acetylcysteine inhibits the reaction [[Arsenic Trioxide co-treated with Ethacrynic Acid] results in increased cleavage of PARP1 protein] (PMID 23082001)
- Acetylcysteine inhibits the reaction [[Arsenic Trioxide co-treated with phytosphingosine] results in increased activity of PARP1 protein] (PMID 17237268)
- Acetylcysteine inhibits the reaction [Arsenic Trioxide promotes the reaction [Cisplatin results in increased cleavage of PARP1 protein]] (PMID 29944906)
- Acetylcysteine inhibits the reaction [Arsenic Trioxide results in increased cleavage of PARP1 protein] (PMID 25246272)
- Acetylcysteine inhibits the reaction [Arsenic Trioxide results in increased expression of PARP1 protein] (PMID 25972196)
- Acetylcysteine inhibits the reaction [Artesunate results in increased cleavage of PARP1 protein] (PMID 33002460)
- Acetylcysteine inhibits the reaction [[Berberine co-treated with Cisplatin] results in increased cleavage of PARP1 protein] (PMID 36070022)
- Acetylcysteine inhibits the reaction [Cadmium Chloride results in increased cleavage of and results in increased activity of PARP1 protein] (PMID 18703135)
- Acetylcysteine inhibits the reaction [chloropicrin results in increased cleavage of PARP1 protein] (PMID 31884112)
- Acetylcysteine inhibits the reaction [[cholix toxin, Vibrio cholerae co-treated with TNF protein] results in increased cleavage of PARP1 protein] (PMID 28087840)
- Acetylcysteine inhibits the reaction [Cisplatin promotes the reaction [Arsenic Trioxide results in increased cleavage of PARP1 protein]] (PMID 29944906)
- Acetylcysteine inhibits the reaction [Cisplatin results in increased cleavage of PARP1 protein] (PMID 15496615)
- Acetylcysteine inhibits the reaction [cobaltous chloride promotes the reaction [nickel chloride results in increased cleavage of PARP1 protein]] (PMID 22172632)
- Acetylcysteine inhibits the reaction [cobaltous chloride results in increased cleavage of PARP1 protein] (PMID 22172632)
- Acetylcysteine inhibits the reaction [[CSC-3436 co-treated with TNFSF10 protein] results in increased cleavage of PARP1 protein] (PMID 34599545)
- Acetylcysteine inhibits the reaction [cucurbitacin E results in increased cleavage of PARP1 protein] (PMID 27106530)
- Acetylcysteine inhibits the reaction [diallyl trisulfide results in increased cleavage of PARP1 protein] (PMID 22578287)
- Acetylcysteine inhibits the reaction [divinyl sulfone analog results in increased cleavage of PARP1 protein] (PMID 24875536)
- Acetylcysteine inhibits the reaction [Fenretinide results in increased cleavage of PARP1 protein] (PMID 25246272)
- Acetylcysteine inhibits the reaction [Fingolimod Hydrochloride results in increased cleavage of PARP1 protein] (PMID 25939952)
- Acetylcysteine inhibits the reaction [frenolicin B results in increased cleavage of PARP1 protein] (PMID 30661989)
- Acetylcysteine inhibits the reaction [Glucose results in increased activity of PARP1 protein] (PMID 21031461)
- Acetylcysteine inhibits the reaction [Hydrogen Peroxide results in increased cleavage of PARP1 protein] (PMID 31313457)
- Acetylcysteine inhibits the reaction [indole-3-carbinol results in increased cleavage of PARP1 protein] (PMID 33118390)
- Acetylcysteine inhibits the reaction [isoalantolactone results in increased expression of PARP1 protein modified form] (PMID 29800641)
- Acetylcysteine inhibits the reaction [isoliensinine results in increased cleavage of PARP1 protein] (PMID 26219228)
- Acetylcysteine inhibits the reaction [manumycin results in increased cleavage of PARP1] (PMID 19409983)
- Acetylcysteine inhibits the reaction [Methylmercury Compounds results in increased cleavage of PARP1 protein] (PMID 35396826)
- Acetylcysteine inhibits the reaction [[monomethylarsonous acid co-treated with dimethylarsinous acid co-treated with Arsenic Trioxide] results in increased cleavage of PARP1 protein] (PMID 29774349)
- Acetylcysteine inhibits the reaction [Morpholines analog results in increased cleavage of PARP1 protein] (PMID 24875536)
- Acetylcysteine inhibits the reaction [nickel chloride promotes the reaction [cobaltous chloride results in increased cleavage of PARP1 protein]] (PMID 22172632)
- Acetylcysteine inhibits the reaction [nickel chloride results in increased cleavage of PARP1 protein] (PMID 22172632)
- Acetylcysteine inhibits the reaction [N-methylisoindigotin results in increased cleavage of PARP1 protein] (PMID 26887594)
- Acetylcysteine inhibits the reaction [Oligopeptides analog results in increased cleavage of PARP1 protein] (PMID 24875536)
- Acetylcysteine inhibits the reaction [osimertinib results in increased expression of PARP1 protein modified form] (PMID 28237877)
- Acetylcysteine inhibits the reaction [oxophenylarsine results in increased cleavage of PARP1 protein] (PMID 38865859)
- Acetylcysteine inhibits the reaction [pendulone results in increased cleavage of PARP1 protein] (PMID 35288263)
- Acetylcysteine inhibits the reaction [phenethyl isothiocyanate results in increased cleavage of PARP1 protein] (PMID 25246272)
- Acetylcysteine inhibits the reaction [Plant Extracts results in increased cleavage of PARP1 protein] (PMID 31157515)
- Acetylcysteine inhibits the reaction [[S100A11 mutant form results in increased susceptibility to Cisplatin] which results in increased cleavage of PARP1 protein] (PMID 25940438)
- Acetylcysteine inhibits the reaction [salvin results in increased cleavage of PARP1 protein] (PMID 28918123)
- Acetylcysteine inhibits the reaction [scutebarbatine A results in increased cleavage of PARP1 protein] (PMID 37072049)
- Acetylcysteine inhibits the reaction [shikonin results in increased cleavage of PARP1 protein] (PMID 24463199)
- Acetylcysteine inhibits the reaction [shogaol promotes the reaction [TNFSF10 protein results in increased cleavage of PARP1 protein]] (PMID 25619640)
- Acetylcysteine inhibits the reaction [shogaol results in increased cleavage of PARP1 protein] (PMID 18384088)
- Acetylcysteine inhibits the reaction [sinularin results in increased cleavage of PARP1 protein] (PMID 28548367)
- Acetylcysteine inhibits the reaction [[sodium arsenite co-treated with TNF protein] results in increased cleavage of PARP1 protein] (PMID 29479036)
- Acetylcysteine inhibits the reaction [sodium arsenite results in increased cleavage of PARP1 protein] (PMID 19536524)
